Cephalosporin C (cpd00679) in ModelSEED biochemistry

formula C16H20N3O8S, charge -1, mass 414.0; SMILES CC(=O)OCC1=C(C(=O)[O-])N2C(=O)[C@@H](NC(=O)CCC[C@@H]([NH3+])C(=O)[O-])[C@H]2SC1; InChIKey HOKIDJSKDBPKTQ-GLXFQSAKSA-M

Synonyms: (6R,7R)-3-[(acetyloxy)methyl]-7-{[(5R)-5-azaniumyl-5-carboxylatopentanoyl]amino}-8-oxo-5-thia-1-azabicyclo[4.2.0]oct-2-ene-2-carboxylate; cephalosporin C anion; cephalosporin-C

KEGG C00916; MetaCyc CEPHALOSPORIN-C; ChEBI 57511

Formed in:
- H2O [inside] + ATP [inside] + Cephalosporin C [inside] => ADP [inside] + Phosphate [inside] + H+ [inside] + Cephalosporin C [outside] (rxn18699, EC 3.6.3.44)
- Acetate + H+ => H2O + Cephalosporin C (rxn46374, EC 3.1.1.41)
Consumed in:
- H2O + Cephalosporin C => Acetate + H+ + Deacetylcephalosporin C (rxn02196, EC 3.1.1.41)
- 2-Oxoglutarate + Cephalosporin C <=> D-Glutamate + 7-(5-Carboxyl-5-oxopentanyl)aminocephalosporinate (rxn02197, EC 2.6.1.74)
- CoA + Cephalosporin C <=> Acetyl-CoA + Deacetylcephalosporin C (rxn02198, EC 2.3.1.175)
- H2O + O2 + Cephalosporin C => NH3 + H2O2 + 7-(5-Carboxyl-5-oxopentanyl)aminocephalosporinate (rxn05110, EC 1.4.3.3)